Pathway: (R)-pantothenate biosynthesis
Organism: Neisseria meningitidis serogroup B (strain ATCC BAA-335 / MC58)

Class: Cofactor biosynthesis

Sub-pathway: (R)-pantoate from 3-methyl-2-oxobutanoate
Step 1 of 2: 3-methyl-2-oxobutanoate hydroxymethyltransferase, gene panB (NMB0870), UniProt Q9JZW6, EC 2.1.2.11
  (6R)-5,10-methylene-5,6,7,8-tetrahydrofolate + 3-methyl-2-oxobutanoate + H2O = 2-dehydropantoate + (6S)-5,6,7,8-tetrahydrofolate [RHEA:11824]
  Cofactors: Mg(2+)
  Location: Cytoplasm
  Function: Catalyzes the reversible reaction in which hydroxymethyl group from 5,10-methylenetetrahydrofolate is transferred onto alpha-ketoisovalerate to form ketopantoate.
  Evidence for the pathway: by sequence model

Sub-pathway: beta-alanine from L-aspartate
Step 1 of 1: Aspartate 1-decarboxylase, gene panD (NMB1282), UniProt Q9JZ56, EC 4.1.1.11
  L-aspartate + H(+) = beta-alanine + CO2 [RHEA:19497]
  Cofactors: pyruvate
  Location: Cytoplasm
  Function: Catalyzes the pyruvoyl-dependent decarboxylation of aspartate to produce beta-alanine.
  Evidence for the pathway: by sequence model

Sub-pathway: (R)-pantothenate from (R)-pantoate and beta-alanine
Step 1 of 1: Pantothenate synthetase, gene panC (NMB0871), UniProt P57036, EC 6.3.2.1
  (R)-pantoate + beta-alanine + ATP = (R)-pantothenate + AMP + diphosphate + H(+) [RHEA:10912]
  Location: Cytoplasm
  Evidence for the pathway: by sequence model
